Candidate Homo sapiens genes, from OCR of the figure and alias matching: TSC2, TSC1, EIF4E

Caption: Grey lines indicate pathways known in the literature; blue and red lines highlight respectively activation and inhibition pathways characterized in this study. Indirect molecular connections are indicated by dotted lines.
Paper: Inhibition of mTORC1 Enhances the Translation of Chikungunya Proteins via the Activation of the MnK/eIF4E Pathway. Pierre-Emmanuel Joubert, et al. PLoS Pathog. 2015 Aug;11(8):e1005091. PMC4552638, F8
Pathway figure: Inhibition of mTORC1 Enhances the Translation of Chikungunya Proteins via the Activation of the MnK/eIF4E Pathway
